Pathway figure: Fuzzy Decision Making Approach to Identify Optimum Enzyme Targets and Drug Dosage for Remedying Presynaptic Dopamine Deficiency
Paper: Fuzzy Decision Making Approach to Identify Optimum Enzyme Targets and Drug Dosage for Remedying Presynaptic Dopamine Deficiency. Kai-Cheng Hsu, et al. PLoS One. 2016;11(10):e0164589. PMC5063375, Fig 4
Candidate Homo sapiens genes, from OCR of the figure and alias matching: MIF, TH, COMT

Caption: The extracellular dopamine (DA-e) concentration of 400 (relative unit) under a healthy state (HS) was first obtained from the kinetic model. The concentrations of the metabolites for various deficiencies of VMAT2 and TH are listed in supporting information (). DA-e is the therapeutic objective: the dopamine level as close to its healthy level as possible that the identified enzyme targets can achieve. Other metabolites of interest included toxic species, reactive oxygen species (ROS), and reactive nitrogen species (RNS). Toxic species considered in this model were dopaquinone (DOPA-Q), 3-methoxytyramine (3-MT), 3,4-dihydroxyphenylacetaldehyde (DOPAL), extracellular DOPAL (DOPAL-e), 3,4-dihydroxyphenylacetate quinone (DOPAC-Q), and dopamine quinone (DA-Q). ROS included superoxide (O2−), intracellular hydrogen peroxide (H2O2), extracellular H2O2 (H2O2-e), and hydroxyl radical (HO), whereas RNS included peroxynitrite (HO–NO2) and nitrogen dioxide (NO2). In this study, the toxic species, ROS, and RNS were considered the objectives for evaluating adverse effects.
